Organism: Mus musculus

Ligands in cell-cell communication lists:
- Gmfb (Glia maturation factor beta): listed by NicheNet v1, Yuzwa 2016; predicted
- Calcium: listed by MEBOCOST; metabolite receptor
- Dsg2 (Desmoglein-2): listed by NicheNet v1; predicted
- Hmgb2 (High mobility group protein B2): listed by NicheNet v1; predicted
- Insl6 (Insulin-like peptide INSL6): listed by Yuzwa 2016
- Robo2 (Roundabout homolog 2): listed by NicheNet v1; predicted
- myo-Inositol 1,4,5-trisphosphate: listed by MEBOCOST; metabolite receptor

Receptor: Itpr3
Protein name: Inositol 1,4,5-trisphosphate-gated calcium channel ITPR3